Copper (II) chloride dihydrate (cpd30655) in ModelSEED biochemistry

Synonyms: Copper chloride dihydrate; CuCl2-2H2O

Formed in:
- Copper (II) chloride dihydrate [inside] <=> Copper (II) chloride dihydrate [outside] (rxn39181)